Pathway figure: Single-cell genomic analysis of head and neck squamous cell carcinoma
Paper: Single-cell genomic analysis of head and neck squamous cell carcinoma. Andres Stucky, et al. Oncotarget. 2017 Sep 22;8(42):73208-73218. PMC5641207, F1
Automatic matches of the figure's words to Homo sapiens gene names (unchecked): MYC, VEGFA, SP1, EGR1, SMAD3, SMAD4, RELA

Caption: The MYC pathway is activated in a patient with HNSCC by analysis of the cell lysate. MYC pathway activation was also detected in single CCR5+ breast cancer cells. (A) RNA-seq of a HNSCC lysate shows activation of multiple members in the MYC pathway. (B) Single-cell RNA-seq shows activation of MYC members through VEGFA and SP1. (C) Another single-cell RNA-seq shows activation of the MYC pathway through JUN and VEGFA. This heterogeneity of MYC pathway activation could explain why target therapies based on cell lysate results are often not effective or fail to control the cancers which contain multiple activation patterns of the MYC pathway. Red: upregulation; Green: down-regulation. Up- or down-regulation are calculated with fold difference of expression level cancer lysate/non-cancer lysate or cancer single cell/normal single-cell respectively. Darker color indicates higher fold changes.
